2-nitrophenol degradation (MetaCyc pathway; reactions matched in BKMS-react)

1. 2-nitrophenol + 2 NADPH + 2 H+ + O2 = catechol + nitrite + 2 NADP+ + H2O
   enzyme: 2-nitrophenol 2-monooxygenase (EC 1.14.13.31)
   note: possibly intermediate (see [CPD:C02351]); natural substrates
   ids: KEGG R00828; MetaCyc 2-NITROPHENOL-2-MONOOXYGENASE-RXN; BRENDA BR40423
Gene names in square brackets are Swiss-Prot proteins with that EC number.